smpd3 (ZFIN:ZDB-GENE-081104-280)
Organism: Danio rerio
Type: Gene Ontology causal activity model

Annotated activities:
- smpd3 acts causally upstream of or within cerebellum vasculature development [mutant phenotype: PMID 28429770]